cyclothiazomycin biosynthetic gene cluster from Streptomyces hygroscopicus (MIBiG BGC0000603)

Organism: Streptomyces hygroscopicus (NCBI taxon 1912)
Biosynthetic class: ribosomal, RiPP (RiPP type Thiopeptide)
Locus: FJ472825.1. Evidence linking the locus to the compound: Heterologous expression
Annotation: completeness complete, quality questionable.

Compounds
- cyclothiazomycin: C59H64N18O14S7, 1472.2894 Da; SMILES [H][C@](C)(O)[C@]1([H])NC(=O)[C@@]2(C)NC(=O)\C(NC(=O)[C@]3([H])CSC(=N3)[C@]([H])(CC(N)=O)NC(=O)C3=CC=C(N=C3[C@@]([H])(C)NC(=O)[C@]3([H])CCCN3C(=O)\C(NC(=O)CNC1=O)=C\C)C1=NC(=CS1)C1=N[C@@]([H])(CS1)C(=O)NC(=C)C1=NC(=CS1)C1=NC(=CS1)C1=N[C@@]([H])(CS1)C(=O)N[C@@]([H])(CS2)C(O)=O)=C\C; bioactivity: antifungal, inhibitor; database ids npatlas:NPA02427

Genes, in cluster order
- cltQ (ACS50120.1; 116 aa, + strand): putative transposase. predicted role: other
- cltP (ACS50121.1; 297 aa, - strand): XRE family transcriptional regulator
- cltO (ACS50122.1; 478 aa, + strand): transport protein. predicted role: transport
- cltN (ACS50123.1; 111 aa, + strand): ethyl tert-butyl ether degradation protein
- cltM (ACS50124.1; 196 aa, + strand): hypothetical protein
- cltI (ACS50125.1; 192 aa, + strand): putative transposase
- cltH (ACS50126.1; 932 aa, + strand): LuxR family transcriptional regulator. predicted role: regulatory
- cltG (ACS50127.1; 375 aa, - strand): unknown. predicted role: biosynthetic; domains Lant_dehydr_C
- cltF (ACS50128.1; 341 aa, - strand): putative lantibiotic biosynthesis protein. predicted role: biosynthetic; domains Lant_dehydr_C
- cltE (ACS50129.1; 875 aa, - strand): lantibiotic dehydratase domain protein. predicted role: biosynthetic; domains Lant_dehydr_N
- cltB (ACS50130.1; 680 aa, - strand): putative docking protein. predicted role: biosynthetic; domains YcaO, TIGR03604
- cltA (ACS50131.1; 60 aa, - strand): unknown prepeptide
- cltC (ACS50132.1; 562 aa, - strand): mcbC-like oxidoreductase. predicted role: biosynthetic; domains PF00881
- cltD (ACS50133.1; 647 aa, - strand): putative peptidase containing docking domain. predicted role: biosynthetic, additional; domains Thiopeptide_F_RRE, Heterocycloanthracin_C_RRE
- cltJ (ACS50134.1; 170 aa, + strand): epoxide hydrolase 1
- cltK (ACS50135.1; 118 aa, - strand): putative nitroreductase. predicted role: biosynthetic; domains PF00881
- cltL (ACS50136.1; 78 aa, + strand): putative transposase
- ACS50137.1 (244 aa, - strand): hypothetical protein
- ACS50138.1 (113 aa, - strand): putative secreted protein
- ACS50139.1 (153 aa, + strand): hypothetical protein
- ACS50140.1 (112 aa, + strand): hypothetical protein

References: PMID 24937678, PMID 24769844, PMID 20154110, PMID 2071486